Phospholipid metabolism in Escherichia coli (strain SMS-3-5 / SECEC)

Class: Lipid metabolism

Member: Phosphate acyltransferase, gene plsX (EcSMS35_2037), UniProt B1LI55, EC 2.3.1.274
  a fatty acyl-[ACP] + phosphate = an acyl phosphate + holo-[ACP] [RHEA:42292]
  Location: Cytoplasm
  Evidence for the pathway: by sequence model
Member: Glycerol-3-phosphate acyltransferase, gene plsY (EcSMS35_3352), UniProt B1LF51, EC 2.3.1.15, 2.3.1.n5
  sn-glycerol 3-phosphate + an acyl-CoA = a 1-acyl-sn-glycero-3-phosphate + CoA [RHEA:15325]
  a fatty acyl-[ACP] + sn-glycerol 3-phosphate = a 1-acyl-sn-glycero-3-phosphate + holo-[ACP] [RHEA:42300]
  Location: Cell inner membrane; Multi-pass membrane protein
  Function: Catalyzes the transfer of an acyl group from acyl-ACP to glycerol-3-phosphate (G3P) to form lysophosphatidic acid (LPA). This enzyme can also utilize acyl-CoA as fatty acyl donor, but not acyl-PO(4).
  Evidence for the pathway: by sequence model
